Reaction: Triacylglycerol (16:1(9Z)/16:1(9Z)/18:2(9Z,12Z)) (MNXM1094197) + CoA (MNXM727276) = 1,2-Diacyl-sn-glycerol (dihexadec-9-enoyl, n-C16:1) (MNXM3774) + (9Z,12Z)-octadecadienoyl-CoA (MNXM735506)
Not balanced or not checked.
Compounds:
- Triacylglycerol (16:1(9Z)/16:1(9Z)/18:2(9Z,12Z)) (MNXM1094197; biggM:tag1619Z1619Z182n6)
- CoA (MNXM727276; chebi:57287), C21H32N7O16P3S, charge -4, SMILES CC(C)(COP(=O)([O-])OP(=O)([O-])OC[C@H]1O[C@@H](N2C=NC3=C2N=CN=C3N)[C@H](O)[C@@H]1OP(=O)([O-])[O-])[C@@H](O)C(=O)NCCC(=O)NCCS
- 1,2-Diacyl-sn-glycerol (dihexadec-9-enoyl, n-C16:1) (MNXM3774; biggM:12dgr161), C35H64O5, charge 0, SMILES CCCCCCC=CCCCCCCCC(=O)OCC(CO)OC(=O)CCCCCCCC=CCCCCCC
- (9Z,12Z)-octadecadienoyl-CoA (MNXM735506; chebi:57383), C39H62N7O17P3S, charge -4, SMILES CCCCC/C=C\C/C=C\CCCCCCCC(=O)SCCNC(=O)CCNC(=O)[C@H](O)C(C)(C)COP(=O)([O-])OP(=O)([O-])OC[C@H]1O[C@@H](N2C=NC3=C2N=CN=C3N)[C@H](O)[C@@H]1OP(=O)([O-])[O-]

The same reaction in each source database:
- BiGG: Coenzyme A + Triacylglycerol (16:1(9Z)/16:1(9Z)/18:2(9Z,12Z)) = 1,2-Diacyl-sn-glycerol (dihexadec-9-enoyl, n-C16:1) + Linoleic coenzyme A

Names: Acyl-CoA: diacylglycerol acyltransferase (16:1(9Z)/16:1(9Z)/18:2(9Z,12Z))

Source identifiers: BiGG ACOADAGAT_HDE_HDE_LNA_c
MetaNetX MNXR154282
